Reaction: O2 + 3-Isopropylgentisate <-> 4-Hydroxy-3-isopropyl-6-oxo-hepta-2,4-dienedioic acid (SABIO-RK)

Pseudomonas alcaligenes: gentisate 1,2-dioxygenase (EC 1.13.11.4), xlnE (Q9S3U6). Source: Purification and characterization of gentisate 1,2-dioxygenases from Pseudomonas alcaligenes NCIB 9867 and Pseudomonas putida NCIB 9869 (PMID 10049846).
  - 3-Isopropylgentisate + O2 => 4-Hydroxy-3-isopropyl-6-oxo-hepta-2,4-dienedioic acid; rate law Michaelis-Menten; pH 7.4, 23 °C; kcat 26.22 ± 0.4167 s^-1, kcat/Km(3-Isopropylgentisate) 4.947e+05 ± 3e+04 M^-1 s^-1, Km(3-Isopropylgentisate) 5.3e-05 ± 2e-06 M, concentration(3-Isopropylgentisate) 2e-06 to 0.001 M, Vmax 0.0001717 ± 3.333e-06 mol s^-1 g^-1
Pseudomonas putida: gentisate 1,2-dioxygenase (EC 1.13.11.4), C3VEG4. Source: Purification and characterization of gentisate 1,2-dioxygenases from Pseudomonas alcaligenes NCIB 9867 and Pseudomonas putida NCIB 9869 (PMID 10049846).
  - O2 + 3-Isopropylgentisate => 4-Hydroxy-3-isopropyl-6-oxo-hepta-2,4-dienedioic acid; rate law Michaelis-Menten; pH 7.4, 23 °C; kcat/Km(3-Isopropylgentisate) 5e+05 ± 1e+04 M^-1 s^-1, concentration(3-Isopropylgentisate) 2e-06 to 0.001 M, Vmax 2.6e-05 ± 6.667e-07 mol s^-1 g^-1, Km(3-Isopropylgentisate) 4.3e-06 ± 3e-08 M, kcat 2.15 ± 0.05 s^-1